Proposed signaling pathway
Nitric oxide regulates cardiac intracellular Na+ and Ca2 + by modulating Na/K ATPase via PKCε and phospholemman-dependent mechanism. Davor Pavlovic, et al. J Mol Cell Cardiol. 2013 Aug;61:164-171. PMC3981027, F6

Schematic diagram of the proposed signaling pathway.
